Candidate Mus musculus genes, from OCR of the figure and alias matching: C3, ap, Apk, Ilk

Caption: C3a generated by glomerular complement activation via AP in response to Stx causes podocyte dysfunction. The scheme summarizes the possible sequence of events through which C3a, by binding C3aR on podocyte surface can stimulate, via phosphatidylinositol 3-kinase (PI3K), ILK activity that, in turn, can inhibit glycogen synthase kinase (GSK)-3β. The inhibition of the GSK-3β leads to increased Snail expression and nuclear localization and the consequent downregulation of nephrin expression.
Paper: Shiga Toxin Promotes Podocyte Injury in Experimental Hemolytic Uremic Syndrome via Activation of the Alternative Pathway of Complement. Monica Locatelli, et al. J Am Soc Nephrol. 2014 Aug;25(8):1786-1798. PMC4116050, F10
Pathway figure: C3a generated by glomerular complement activation via AP in response to Stx causes podocyte dysfunction
